Organism: Homo sapiens
Source: Wang, location

Members (24):
AP2S1, APBA1, ARF1, ARFGAP1, ARFGEF2, CASKIN1, CLTA, CPLX1, DNM1, DOC2A, RAB3A, RIMS1, RPH3A, SH3GL2, SNPH, STX3, STXBP6, SV2A, SYN1, SYP, SYT1, UNC13B, VAMP1, VAPA

Category: Vesicles